MNXR157378: Fatty Acid Beta Oxidation (C18:5->C16:4), Mitochondrial

Reaction: NADH (MNXM10) + acetyl-CoA (MNXM1104266) + (4Z,7Z,10Z,13Z)-hexadecatetraenoyl-CoA (MNXM1104955) + H(+) (MNXM1) = CoA (MNXM727276) + 2,6,9,12,15-Octadecapentenoyl Coenzyme A (MNXM744419) + NAD(+) (MNXM8) + H2O (WATER)
Mass and charge balanced.
Compounds:
- NADH (MNXM10; chebi:57945), C21H27N7O14P2, charge -2, SMILES NC(=O)C1=CN([C@@H]2O[C@H](COP(=O)([O-])OP(=O)([O-])OC[C@H]3O[C@@H](N4C=NC5=C4N=CN=C5N)[C@H](O)[C@@H]3O)[C@@H](O)[C@H]2O)C=CC1
- acetyl-CoA (MNXM1104266; chebi:57288), C23H34N7O17P3S, charge -4, SMILES CC(=O)SCCNC(=O)CCNC(=O)[C@H](O)C(C)(C)COP(=O)([O-])OP(=O)([O-])OC[C@H]1O[C@@H](N2C=NC3=C2N=CN=C3N)[C@H](O)[C@@H]1OP(=O)([O-])[O-]
- (4Z,7Z,10Z,13Z)-hexadecatetraenoyl-CoA (MNXM1104955; chebi:233765), C37H54N7O17P3S, charge -4, SMILES CC/C=C\C/C=C\C/C=C\C/C=C\CCC(=O)SCCNC(=O)CCNC(=O)[C@H](O)C(C)(C)COP(=O)([O-])OP(=O)([O-])OC[C@H]1O[C@@H](N2C=NC3=C2N=CN=C3N)[C@H](O)[C@@H]1OP(=O)([O-])[O-]
- H(+) (MNXM1; mnx:PROTON), H, charge 1, SMILES [H+]
- CoA (MNXM727276; chebi:57287), C21H32N7O16P3S, charge -4, SMILES CC(C)(COP(=O)([O-])OP(=O)([O-])OC[C@H]1O[C@@H](N2C=NC3=C2N=CN=C3N)[C@H](O)[C@@H]1OP(=O)([O-])[O-])[C@@H](O)C(=O)NCCC(=O)NCCS
- 2,6,9,12,15-Octadecapentenoyl Coenzyme A (MNXM744419; biggM:2octpencoa), C39H56N7O17P3S, charge -4, SMILES CC/C=C/C/C=C/C/C=C/C/C=C/CC/C=C/C(=O)SCCNC(=O)CCNC(=O)[C@H](O)C(C)(C)COP(=O)([O-])OP(=O)([O-])OC[C@H]1O[C@@H](N2C=NC3=C(N)N=CN=C32)[C@H](O)[C@@H]1OP(=O)([O-])[O-]
- NAD(+) (MNXM8; chebi:57540), C21H26N7O14P2, charge -1, SMILES NC(=O)C1=CC=C[N+]([C@@H]2O[C@H](COP(=O)([O-])OP(=O)([O-])OC[C@H]3O[C@@H](N4C=NC5=C4N=CN=C5N)[C@H](O)[C@@H]3O)[C@@H](O)[C@H]2O)=C1
- H2O (WATER; mnx:WATER), H2O, charge 0, SMILES [H]O[H]

The same reaction in each source database:
- BiGG FAOXC185C164m (Fatty Acid Beta Oxidation (C18:5->C16:4), Mitochondrial): Acetyl-CoA + H+ + Nicotinamide adenine dinucleotide - reduced + 4,7,10,13-Hexadecatetraenoyl Coenzyme A = Coenzyme A + H2O H2O + Nicotinamide adenine dinucleotide + 2,6,9,12,15-Octadecapentenoyl Coenzyme A
